Relations of Homo sapiens SLC38A2 in Recon X, through Pathway Commons
Pathway Commons derived these pairs by rule from the database's reactions. Any PMIDs belong to those reactions, and may not test the pair.

SLC38A2 catalyses a step that follows the step catalysed by ABCA1 [PMID 200, 1348489, 7534987, 8954799, 10574970, 10747860 and 11 more]; ACE2 [PMID 1348489, 7534987, 8954799, 10747860, 10891391, 10930503 and 10 more]; ANPEP [PMID 6126478, 10747860, 10891391, 10930503, 11325958, 11342143 and 1 more]; ATP1A1 [PMID 1348489, 2430951, 2477373, 2559024, 2838329, 7534987 and 25 more]; ATP1A2 [PMID 1348489, 2430951, 2477373, 2559024, 2838329, 7534987 and 25 more]; ATP1A3 [PMID 1348489, 2430951, 2477373, 2559024, 2838329, 7534987 and 25 more]; ATP1A4 [PMID 1348489, 2430951, 2477373, 2559024, 2838329, 7534987 and 25 more]; ATP1B1 [PMID 1348489, 2430951, 2477373, 2559024, 2838329, 7534987 and 25 more]; ATP1B2 [PMID 1348489, 2430951, 2477373, 2559024, 2838329, 7534987 and 25 more]; ATP1B3 [PMID 1348489, 2430951, 2477373, 2559024, 2838329, 7534987 and 25 more]; ATP1B4 [PMID 1348489, 7534987, 8833915, 8954799, 9159180, 10456317 and 10 more]; LAP3 [PMID 6126478, 10747860, 10891391, 10930503, 11325958, 11342143 and 1 more]; SLC12A1 [PMID 1348489, 7534987, 7629105, 8640224, 8954799, 10617769 and 12 more]; SLC13A1 [PMID 1348489, 7534987, 8954799, 10747860, 10811962, 10891391 and 9 more]; SLC13A2 [PMID 1348489, 7534987, 8946005, 8954799, 8967342, 10747860 and 11 more]; SLC13A3 [PMID 1348489, 7534987, 8954799, 10099705, 10747860, 10794676 and 9 more]; SLC13A4 [PMID 1348489, 7534987, 8954799, 10535998, 10747860, 10891391 and 9 more]; SLC13A5 [PMID 1348489, 7534987, 8946005, 8954799, 8967342, 10747860 and 11 more]; SLC16A10 [PMID 1348489, 7534987, 8954799, 10747860, 10891391, 10930503 and 10 more]; SLC17A1 [PMID 1348489, 7534987, 8815811, 8954799, 10747860, 10891391 and 11 more]; SLC17A2 [PMID 1348489, 7534987, 8815811, 8954799, 10747860, 10891391 and 11 more]; SLC17A3 [PMID 1348489, 7534987, 8815811, 8954799, 10747860, 10891391 and 11 more]; SLC17A4 [PMID 1348489, 7534987, 8815811, 8954799, 10747860, 10891391 and 11 more]; SLC1A4 [PMID 1348489, 7534987, 8954799, 10747860, 10891391, 10930503 and 10 more]; SLC1A5 [PMID 1348489, 7534987, 8954799, 10747860, 10891391, 10930503 and 8 more].
SLC38A2 catalyses a step that follows the step catalysed by SLC20A1 [PMID 1348489, 7534987, 8815811, 8954799, 10747860, 10891391 and 11 more]; SLC23A1 [PMID 1348489, 7534987, 8954799, 10471399, 10556483, 10556521 and 12 more]; SLC24A2 [PMID 1348489, 7534987, 8954799, 9478004, 10484410, 10662833 and 13 more]; SLC24A3 [PMID 1348489, 7534987, 8954799, 9478004, 10484410, 10662833 and 13 more]; SLC27A2 [PMID 1348489, 7534987, 8954799, 10479480, 10747860, 10891391 and 10 more]; SLC27A3 [PMID 1348489, 7534987, 8954799, 9878842, 10747860, 10891391 and 10 more]; SLC27A4 [PMID 1348489, 7534987, 8954799, 9878842, 10747860, 10891391 and 10 more]; SLC27A5 [PMID 1348489, 7534987, 8954799, 10479480, 10747860, 10891391 and 10 more]; SLC32A1 [PMID 10747860, 10891391, 10930503, 11325958, 11342143, 11414754 and 2 more]; SLC34A2 [PMID 1348489, 7534987, 8815811, 8954799, 10747860, 10891391 and 11 more]; SLC34A3 [PMID 1348489, 7534987, 8815811, 8954799, 10747860, 10891391 and 11 more]; SLC36A1 [PMID 1348489, 7534987, 8954799, 10747860, 10891391, 10930503 and 9 more]; SLC38A3 [PMID 1348489, 7534987, 8954799, 10747860, 10823827, 10891391 and 10 more]; SLC38A5 [PMID 1348489, 7534987, 8954799, 10747860, 10823827, 10891391 and 10 more]; SLC3A1 [PMID 1348489, 7534987, 8954799, 10747860, 10891391, 10930503 and 11 more]; SLC3A2 [PMID 200, 1348489, 7534987, 8954799, 10574970, 10734121 and 13 more]; SLC43A1 [PMID 10747860, 10891391, 10930503, 11325958, 12930836, 14624363 and 1 more]; SLC43A2 [PMID 1348489, 7534987, 8954799, 10747860, 10891391, 10930503 and 11 more]; SLC4A10 [PMID 1348489, 7534987, 8954799, 10747860, 10891391, 10930503 and 8 more]; SLC4A7 [PMID 1348489, 7534987, 8954799, 9235899, 9651366, 10347222 and 21 more]; SLC4A8 [PMID 1348489, 7534987, 8954799, 10747860, 10891391, 10930503 and 8 more]; SLC5A1 [PMID 1348489, 1372904, 2490366, 7534987, 7537337, 7789985 and 21 more]; SLC5A10 [PMID 1348489, 1372904, 1415574, 7534987, 7537337, 7789985 and 16 more]; SLC5A11 [PMID 1348489, 1372904, 7534987, 7537337, 7789985, 8954799 and 14 more]; SLC5A12 [PMID 1348489, 1372904, 1415574, 7534987, 7537337, 7789985 and 16 more].
SLC38A2 catalyses a step that follows the step catalysed by SLC5A2 [PMID 1348489, 1372904, 1415574, 7534987, 7537337, 7789985 and 16 more]; SLC5A3 [PMID 1348489, 1372904, 1415574, 2490366, 7534987, 7537337 and 27 more]; SLC5A5 [PMID 1348489, 1372904, 2490366, 7534987, 7537337, 7789985 and 21 more]; SLC5A7 [PMID 1348489, 7534987, 8954799, 10747860, 10891391, 10930503 and 10 more]; SLC5A9 [PMID 1348489, 1372904, 1415574, 7534987, 7537337, 7789985 and 17 more]; SLC6A1 [PMID 1348489, 7534987, 8954799, 10747860, 10891391, 10930503 and 8 more]; SLC6A11 [PMID 1348489, 7534987, 8954799, 10747860, 10891391, 10930503 and 8 more]; SLC6A12 [PMID 1348489, 7534987, 8954799, 10747860, 10891391, 10930503 and 8 more]; SLC6A13 [PMID 1348489, 7534987, 8954799, 10747860, 10891391, 10930503 and 8 more]; SLC6A2 [PMID 1348489, 7534987, 8954799, 10747860, 10891391, 10930503 and 8 more]; SLC6A3 [PMID 1348489, 7534987, 8954799, 10747860, 10891391, 10930503 and 8 more]; SLC6A4 [PMID 1348489, 7534987, 8954799, 10747860, 10891391, 10930503 and 8 more]; SLC6A5 [PMID 1348489, 7534987, 8954799, 10747860, 10891391, 10930503 and 8 more]; SLC6A6 [PMID 1348489, 7534987, 8954799, 10747860, 10891391, 10930503 and 8 more]; SLC6A7 [PMID 1348489, 7534987, 8954799, 10747860, 10891391, 10930503 and 8 more]; SLC6A8 [PMID 1348489, 7534987, 8954799, 10747860, 10891391, 10930503 and 8 more]; SLC7A1 [PMID 10747860, 10930503, 12506130, 14770310, 17494634]; SLC7A10 [PMID 1348489, 7534987, 8954799, 10734121, 10747860, 10863037 and 9 more]; SLC7A5 [PMID 1348489, 7534987, 8954799, 10747860, 10891391, 10930503 and 8 more]; SLC7A6 [PMID 1348489, 7534987, 8954799, 10747860, 10891391, 10930503 and 8 more]; SLC7A8 [PMID 200, 1348489, 7534987, 8954799, 10574970, 10734121 and 13 more]; SLC7A9 [PMID 1348489, 7534987, 8954799, 10747860, 10891391, 10930503 and 11 more]; SLC8A2 [PMID 1348489, 2484986, 7534987, 8954799, 10747860, 10891391 and 9 more]; SLC9A1 [PMID 1348489, 2536298, 2581505, 7534987, 7631746, 7759094 and 16 more]; SLC9A2 [PMID 1348489, 2536298, 2581505, 7534987, 7631746, 7759094 and 16 more].
SLC38A2 catalyses a step that follows the step catalysed by SLC9A3 [PMID 1348489, 2536298, 2581505, 7534987, 7631746, 7759094 and 16 more]; SLC9A4 [PMID 1348489, 2536298, 2581505, 7534987, 7631746, 7759094 and 16 more].
SLC38A2 catalyses a step that precedes the step catalysed by ABCA1 [PMID 200, 1348489, 7534987, 8954799, 10574970, 10747860 and 11 more]; ACE2 [PMID 1348489, 7534987, 8954799, 10747860, 10891391, 10930503 and 10 more]; ACY1 [PMID 9518469, 10747860, 10891391, 10930503, 11325958]; ACY3 [PMID 8252036, 10747860, 10837925, 10891391, 10930503, 11325958 and 2 more]; ALDH1A3 [PMID 6884990, 10747860, 10891391, 10930503, 11325958, 11342143 and 2 more]; ALDH3A1 [PMID 6884990, 10747860, 10891391, 10930503, 11325958, 11342143 and 2 more]; ALDH3B1 [PMID 6884990, 10747860, 10891391, 10930503, 11325958, 11342143 and 2 more]; ALDH3B2 [PMID 6884990, 10747860, 10891391, 10930503, 11325958, 11342143 and 2 more]; ASNS [PMID 2564390, 2886907, 10747860, 10891391, 10930503, 11325958 and 4 more]; ATP1A1 [PMID 1348489, 2430951, 2477373, 2559024, 2838329, 7534987 and 25 more]; ATP1A2 [PMID 1348489, 2430951, 2477373, 2559024, 2838329, 7534987 and 25 more]; ATP1A3 [PMID 1348489, 2430951, 2477373, 2559024, 2838329, 7534987 and 25 more]; ATP1A4 [PMID 1348489, 2430951, 2477373, 2559024, 2838329, 7534987 and 25 more]; ATP1B1 [PMID 1348489, 2430951, 2477373, 2559024, 2838329, 7534987 and 25 more]; ATP1B2 [PMID 1348489, 2430951, 2477373, 2559024, 2838329, 7534987 and 25 more]; ATP1B3 [PMID 1348489, 2430951, 2477373, 2559024, 2838329, 7534987 and 25 more]; ATP1B4 [PMID 1348489, 7534987, 8833915, 8954799, 9159180, 10456317 and 10 more]; BAAT [PMID 10747860, 10891391, 10930503, 11325958, 11342143, 11414754 and 1 more]; CAD [PMID 4684686, 6469715, 8619816, 10347152, 10747860, 10891391 and 6 more]; CNDP1 [PMID 1348489, 4919261, 6993048, 7534987, 8954799, 10747860 and 11 more]; CNDP2 [PMID 964683, 1348489, 4074331, 4919261, 6993048, 7534987 and 13 more]; CTPS2 [PMID 10747860, 10891391, 10899599, 10930503, 11325958, 11342143 and 5 more]; DPEP1 [PMID 964683, 4074331, 10747860, 10891391, 10930503, 11325958 and 2 more]; ENPP1 [PMID 3741411, 6884990, 10747860, 10884298, 10891391, 10930503 and 6 more]; FAM227B [PMID 448355, 487087, 10747860, 10930503].
SLC38A2 catalyses a step that precedes the step catalysed by GALK1 [PMID 448355, 487087, 10747860, 10930503]; GATM [PMID 8547310, 10747860, 10891391, 10930503, 11325958, 11342143 and 1 more]; GFPT1 [PMID 1460020, 10198162, 10747860, 10891391, 10930503, 11325958 and 6 more]; GFPT2 [PMID 1460020, 10198162, 10747860, 10891391, 10930503, 11325958 and 6 more]; GGT1 [PMID 1348489, 7534987, 8954799, 10747860, 10891391, 10930503 and 8 more]; GMPS [PMID 7706277, 8089153, 10747860, 10891391, 10930503, 11325958 and 5 more]; GNMT [PMID 10747860, 10843803, 10891391, 10930503, 11325958, 11342143 and 2 more]; GOT1 [PMID 1348489, 7534987, 8954799, 10747860, 10891391, 10930503 and 7 more]; GPT [PMID 1348489, 7534987, 8954799, 10747860, 10891391, 10930503 and 8 more]; GPT2 [PMID 1348489, 7534987, 8954799, 10747860, 10891391, 10930503 and 8 more]; GSS [PMID 10747860, 10891391, 10930503, 11325958, 11342143, 11414754]; HAL [PMID 8530107, 10747860, 10930503]; HDC [PMID 10747860, 10930503, 14466899]; MAT1A [PMID 10747860, 10891391, 10930503, 11325958]; MAT2A [PMID 10747860, 10891391, 10930503, 11325958]; MAT2B [PMID 10747860, 10891391, 10930503, 11325958]; NADSYN1 [PMID 10747860, 10891391, 10930503, 11325958, 11342143, 11414754 and 3 more]; NME1 [PMID 1296212, 3003500, 4762917, 4797019, 4822504, 5059882 and 7 more]; NME1-NME2 [PMID 1296212, 3003500, 4762917, 4797019, 4822504, 5059882 and 7 more]; NME2 [PMID 1296212, 3003500, 4762917, 4797019, 4822504, 5059882 and 7 more]; NME3 [PMID 1296212, 3003500, 4762917, 4797019, 4822504, 5059882 and 7 more]; NME4 [PMID 1296212, 3003500, 4762917, 4797019, 4822504, 5059882 and 7 more]; NME5 [PMID 1296212, 3003500, 4762917, 4797019, 4822504, 5059882 and 7 more]; NME6 [PMID 1296212, 3003500, 4762917, 4797019, 4822504, 5059882 and 7 more]; NME7 [PMID 1296212, 3003500, 4762917, 4797019, 4822504, 5059882 and 7 more].
SLC38A2 catalyses a step that precedes the step catalysed by NUDT12 [PMID 3741411, 6884990, 10747860, 10884298, 10891391, 10930503 and 6 more]; OGDH [PMID 1348489, 3298976, 4074362, 7534987, 8954799, 10747860 and 9 more]; OGDHL [PMID 1348489, 3298976, 4074362, 7534987, 8954799, 10747860 and 9 more]; PAH [PMID 1348489, 7534987, 8954799, 9450897, 10727395, 10747860 and 9 more]; PEPD [PMID 2317925, 10747860, 10891391, 10930503, 11325958, 11342143 and 4 more]; PKLR [PMID 1296212, 3003500, 4762917, 4797019, 4822504, 5059882 and 7 more]; PKM [PMID 1296212, 3003500, 4762917, 4797019, 4822504, 5059882 and 7 more]; PLD2 [PMID 10747860, 10891391, 10930503, 11182251, 11325958, 11342143 and 1 more]; PLPBP [PMID 1348489, 7534987, 8954799, 10747860, 10891391, 10930503 and 7 more]; PPAT [PMID 762062, 4348202, 4726295, 8106516, 8380692, 9108165 and 9 more]; PRODH2 [PMID 10192398, 10747860, 10891391, 10930503, 11325958, 11342143 and 2 more]; PTDSS1 [PMID 10747860, 10891391, 10930503, 11325958, 11342143, 11414754]; PTDSS2 [PMID 10747860, 10891391, 10930503, 11325958, 11342143, 11414754]; SDS [PMID 2674117, 10747860, 10891391, 10930503, 11325958, 11342143 and 2 more]; SHMT1 [PMID 8505317, 8611185, 9038835, 10747860, 10891391, 10930503 and 3 more]; SLC12A1 [PMID 1348489, 7534987, 7629105, 8640224, 8954799, 10617769 and 12 more]; SLC13A1 [PMID 1348489, 7534987, 8954799, 10747860, 10811962, 10891391 and 9 more]; SLC13A2 [PMID 1348489, 7534987, 8946005, 8954799, 8967342, 10747860 and 11 more]; SLC13A3 [PMID 1348489, 7534987, 8954799, 10099705, 10747860, 10794676 and 9 more]; SLC13A4 [PMID 1348489, 7534987, 8954799, 10535998, 10747860, 10891391 and 9 more]; SLC13A5 [PMID 1348489, 7534987, 8946005, 8954799, 8967342, 10747860 and 11 more]; SLC16A10 [PMID 1348489, 7534987, 8954799, 10747860, 10891391, 10930503 and 10 more]; SLC17A1 [PMID 1348489, 7534987, 8815811, 8954799, 10747860, 10891391 and 11 more]; SLC17A2 [PMID 1348489, 7534987, 8815811, 8954799, 10747860, 10891391 and 11 more]; SLC17A3 [PMID 1348489, 7534987, 8815811, 8954799, 10747860, 10891391 and 14 more].
SLC38A2 catalyses a step that precedes the step catalysed by SLC17A4 [PMID 1348489, 7534987, 8815811, 8954799, 10747860, 10891391 and 11 more]; SLC1A4 [PMID 1348489, 7534987, 8954799, 10747860, 10891391, 10930503 and 10 more]; SLC1A5 [PMID 1348489, 7534987, 8954799, 10747860, 10891391, 10930503 and 8 more]; SLC20A1 [PMID 1348489, 7534987, 8815811, 8954799, 10747860, 10891391 and 11 more]; SLC23A1 [PMID 1348489, 7534987, 8954799, 10471399, 10556483, 10556521 and 12 more]; SLC24A2 [PMID 1348489, 7534987, 8954799, 9478004, 10484410, 10662833 and 13 more]; SLC24A3 [PMID 1348489, 7534987, 8954799, 9478004, 10484410, 10662833 and 13 more]; SLC27A2 [PMID 1348489, 7534987, 8954799, 10479480, 10747860, 10891391 and 10 more]; SLC27A3 [PMID 1348489, 7534987, 8954799, 9878842, 10747860, 10891391 and 10 more]; SLC27A4 [PMID 1348489, 7534987, 8954799, 9878842, 10747860, 10891391 and 10 more]; SLC27A5 [PMID 1348489, 7534987, 8954799, 10479480, 10747860, 10891391 and 10 more]; SLC32A1 [PMID 10747860, 10891391, 10930503, 11325958, 11342143, 11414754 and 2 more]; SLC34A2 [PMID 1348489, 7534987, 8815811, 8954799, 10747860, 10891391 and 11 more]; SLC34A3 [PMID 1348489, 7534987, 8815811, 8954799, 10747860, 10891391 and 11 more]; SLC36A1 [PMID 1348489, 7534987, 8954799, 10747860, 10891391, 10930503 and 9 more]; SLC38A3 [PMID 1348489, 7534987, 8954799, 10747860, 10823827, 10891391 and 10 more]; SLC38A5 [PMID 1348489, 7534987, 8954799, 10747860, 10823827, 10891391 and 10 more]; SLC3A1 [PMID 1348489, 7534987, 8954799, 10747860, 10891391, 10930503 and 11 more]; SLC3A2 [PMID 200, 1348489, 7534987, 8954799, 10574970, 10734121 and 13 more]; SLC43A1 [PMID 10747860, 10891391, 10930503, 11325958, 12930836, 14624363 and 1 more]; SLC43A2 [PMID 1348489, 7534987, 8954799, 10747860, 10891391, 10930503 and 11 more]; SLC4A10 [PMID 1348489, 7534987, 8954799, 10747860, 10891391, 10930503 and 8 more]; SLC4A7 [PMID 1348489, 7534987, 8954799, 9235899, 9651366, 10347222 and 21 more]; SLC4A8 [PMID 1348489, 7534987, 8954799, 10747860, 10891391, 10930503 and 8 more]; SLC5A1 [PMID 1348489, 1372904, 2490366, 7534987, 7537337, 7789985 and 21 more].
SLC38A2 catalyses a step that precedes the step catalysed by SLC5A10 [PMID 1348489, 1372904, 1415574, 7534987, 7537337, 7789985 and 16 more]; SLC5A11 [PMID 1348489, 1372904, 7534987, 7537337, 7789985, 8954799 and 14 more]; SLC5A12 [PMID 1348489, 1372904, 1415574, 7534987, 7537337, 7789985 and 16 more]; SLC5A2 [PMID 1348489, 1372904, 1415574, 7534987, 7537337, 7789985 and 16 more]; SLC5A3 [PMID 1348489, 1372904, 1415574, 2490366, 7534987, 7537337 and 27 more]; SLC5A5 [PMID 1348489, 1372904, 2490366, 7534987, 7537337, 7789985 and 21 more]; SLC5A7 [PMID 1348489, 7534987, 8954799, 10747860, 10891391, 10930503 and 10 more]; SLC5A9 [PMID 1348489, 1372904, 1415574, 7534987, 7537337, 7789985 and 17 more]; SLC6A1 [PMID 1348489, 7534987, 8954799, 10747860, 10891391, 10930503 and 8 more]; SLC6A11 [PMID 1348489, 7534987, 8954799, 10747860, 10891391, 10930503 and 8 more]; SLC6A12 [PMID 1348489, 7534987, 8954799, 10747860, 10891391, 10930503 and 8 more]; SLC6A13 [PMID 1348489, 7534987, 8954799, 10747860, 10891391, 10930503 and 8 more]; SLC6A2 [PMID 1348489, 7534987, 8954799, 10747860, 10891391, 10930503 and 8 more]; SLC6A3 [PMID 1348489, 7534987, 8954799, 10747860, 10891391, 10930503 and 8 more]; SLC6A4 [PMID 1348489, 7534987, 8954799, 10747860, 10891391, 10930503 and 8 more]; SLC6A5 [PMID 1348489, 7534987, 8954799, 10747860, 10891391, 10930503 and 8 more]; SLC6A6 [PMID 1348489, 7534987, 8010975, 8954799, 10747860, 10891391 and 9 more]; SLC6A7 [PMID 1348489, 7534987, 8954799, 10747860, 10891391, 10930503 and 8 more]; SLC6A8 [PMID 1348489, 7534987, 8954799, 10747860, 10891391, 10930503 and 8 more]; SLC7A1 [PMID 10747860, 10930503, 12506130, 14770310, 17494634]; SLC7A10 [PMID 1348489, 7534987, 8954799, 10734121, 10747860, 10863037 and 9 more]; SLC7A5 [PMID 1348489, 7534987, 8954799, 10747860, 10891391, 10930503 and 8 more]; SLC7A6 [PMID 1348489, 7534987, 8954799, 10747860, 10891391, 10930503 and 8 more]; SLC7A8 [PMID 200, 1348489, 7534987, 8954799, 10574970, 10734121 and 13 more]; SLC7A9 [PMID 1348489, 7534987, 8954799, 10747860, 10891391, 10930503 and 11 more].
SLC38A2 catalyses a step that precedes the step catalysed by SLC8A2 [PMID 1348489, 2484986, 7534987, 8954799, 10747860, 10891391 and 9 more]; SLC9A1 [PMID 1348489, 2536298, 2581505, 7534987, 7631746, 7759094 and 16 more]; SLC9A2 [PMID 1348489, 2536298, 2581505, 7534987, 7631746, 7759094 and 16 more]; SLC9A3 [PMID 1348489, 2536298, 2581505, 7534987, 7631746, 7759094 and 16 more]; SLC9A4 [PMID 1348489, 2536298, 2581505, 7534987, 7631746, 7759094 and 16 more]; SLC9A7 [PMID 1348489, 7534987, 8954799, 10747860, 10891391, 10930503 and 12 more]; SLC9A8 [PMID 1348489, 7534987, 8954799, 10747860, 10891391, 10930503 and 11 more]; SPTLC1 [PMID 10747860, 10891391, 10930503, 11325958, 11342143, 11414754]; SPTLC2 [PMID 10747860, 10891391, 10930503, 11325958, 11342143, 11414754]; TPP1 [PMID 3293467, 4778946, 6746633, 7171621, 10747860, 10891391 and 4 more].
SLC38A2 controls transport of the chemical L-alanine [PMID 1348489, 7534987, 8954799, 10747860, 10891391, 10930503 and 7 more]; L-asparagine [PMID 10747860, 10891391, 10930503, 11325958, 11342143, 11414754]; L-glutamine [PMID 10747860, 10891391, 10930503, 11325958, 11342143, 11414754]; L-histidine [PMID 10747860, 10930503]; L-methionine [PMID 10747860, 10891391, 10930503, 11325958]; L-phenylalanine [PMID 1348489, 7534987, 8954799, 10747860, 10891391, 10930503 and 7 more]; L-proline [PMID 10747860, 10891391, 10930503, 11325958, 11342143, 11414754]; L-serine [PMID 10747860, 10891391, 10930503, 11325958, 11342143, 11414754]; L-threonine [PMID 10747860, 10891391, 10930503, 11325958]; Sodium [PMID 1348489, 7534987, 8954799, 10747860, 10891391, 10930503 and 7 more]; glycine [PMID 10747860, 10891391, 10930503, 11325958, 11342143, 11414754].